Gluconeogenesis in Pongo abelii (Sumatran orangutan) (Pongo pygmaeus abelii)

Class: Carbohydrate biosynthesis

Member: Fructose-bisphosphate aldolase B, gene ALDOB, UniProt Q5RFA6, EC 4.1.2.13
  beta-D-fructose 1,6-bisphosphate <=> D-glyceraldehyde 3-phosphate + dihydroxyacetone phosphate [RHEA:14729]
  beta-D-fructose 1-phosphate <=> D-glyceraldehyde + dihydroxyacetone phosphate [RHEA:30851]
  Location: Cytoplasm, cytosol. Cytoplasm, cytoskeleton, microtubule organizing center, centrosome, centriolar satellite
  Evidence for the pathway: by similarity
Member: Phosphoenolpyruvate carboxykinase, cytosolic [GTP], gene PCK1, UniProt Q5R5J1, EC 4.1.1.32, 2.7.11.-
  oxaloacetate + GTP <=> phosphoenolpyruvate + GDP + CO2 [RHEA:10388]
  L-seryl-[protein] + GTP => O-phospho-L-seryl-[protein] + GDP + H(+) [RHEA:64020]
  Cofactors: Mn(2+)
  Regulation: Phosphoenolpyruvate carboxykinase activity is regulated by acetylation and glucose levels (By similarity). The anaplerotic conversion of phosphoenolpyruvate to oxaloacetate is improved by PCK1 acetylation on Lys-91 (K91ac), Lys-473 (K473ac) and Lys-521 (K521ac) (By similarity). High glucose concentrations favor PCK1 anaplerotic activity by triggering acetylation on Lys-91 (K91ac). At low glucose levels, SIRT1-mediated deacetylation of Lys-91 promotes the cataplerotic conversion of oxaloacetate to phosphoenolpyruvate. Phosphorylation at Ser-90 reduces the binding affinity to oxaloacetate and converts the enzyme into an atypical protein kinase using GTP as donor (By similarity).
  Location: Cytoplasm, cytosol. Endoplasmic reticulum
  Function: Cytosolic phosphoenolpyruvate carboxykinase that catalyzes the reversible decarboxylation and phosphorylation of oxaloacetate (OAA) and acts as the rate-limiting enzyme in gluconeogenesis. Regulates cataplerosis and anaplerosis, the processes that control the levels of metabolic intermediates in the citric acid cycle. At low glucose levels, it catalyzes the cataplerotic conversion of oxaloacetate to phosphoenolpyruvate (PEP), the rate-limiting step in the metabolic pathway that produces glucose from lactate and other precursors derived from the citric acid cycle. At high glucose levels, it catalyzes the anaplerotic conversion of phosphoenolpyruvate to oxaloacetate (By similarity). Acts as a regulator of formation and maintenance of memory CD8(+) T-cells: up-regulated in these cells, where it generates phosphoenolpyruvate, via gluconeogenesis. The resultant phosphoenolpyruvate flows to glycogen and pentose phosphate pathway, which is essential for memory CD8(+) T-cells homeostasis (By similarity). In addition to the phosphoenolpyruvate carboxykinase activity, also acts as a protein kinase when phosphorylated at Ser-90: phosphorylation at Ser-90 by AKT1 reduces the binding affinity to oxaloacetate and promotes an atypical serine protein kinase activity using GTP as donor. The protein kinase activity regulates lipogenesis: upon phosphorylation at Ser-90, translocates to the endoplasmic reticulum and catalyzes phosphorylation of INSIG proteins (INSIG1 and INSIG2), thereby disrupting the interaction between INSIG proteins and SCAP and promoting nuclear translocation of SREBP proteins (SREBF1/SREBP1 or SREBF2/SREBP2) and subsequent transcription of downstream lipogenesis-related genes (By similarity).
  Evidence for the pathway: by similarity
Member: Triosephosphate isomerase, gene TPI1, UniProt Q5R928, EC 5.3.1.1, 4.2.3.3
  dihydroxyacetone phosphate = methylglyoxal + phosphate [RHEA:17937]
  D-glyceraldehyde 3-phosphate <=> dihydroxyacetone phosphate [RHEA:18585]
  Location: Cytoplasm
  Evidence for the pathway: by sequence model
